Targets and applications of nanodrug targeting myeloid cells in osteosarcoma for the enhancement of immunotherapy
Potential targets and applications of nanodrug targeting myeloid cells in osteosarcoma for the enhancement of immunotherapy. Jianshu Zhu, et al. Front Pharmacol. 2023;14(7):1271321. PMC10551637, F1

Mechanism of Action of Nanoparticles Targeting Bone Marrow Cells in the Modulation of Immunotherapy After being phagocytosed by myeloid cells, nanoparticles can activate the STING signaling pathway in tumor-associated macrophages, thereby initiating cellular immunity. At the same time, they can release the carried LncRNA or miRNA to silence specific gene expressions, leading to a transformation in the macrophage subtype. Nanoparticles carrying specific ligands such as PD1, B7, and OX40 can bind to specific ligands on dendritic cells and M1-type macrophages, enhancing the antigen presentation ability of dendritic cells and M1-type macrophages and strengthening the specific immunity against tumor cells. Nanoparticles carrying chemotherapy drugs have a direct cytotoxic effect on tumor tissues, promoting immunogenic cell death (ICD) and thus enhancing the direct cytotoxic effects of T cells and NK cells on tumor cells. In addition, during blood transport, nanoparticles wrap Lipidosomes and PEG to reduce cytotoxic side effects on normal tissues, enhancing the specificity of immunotherapy.

Possible Homo sapiens genes, matched automatically to the figure's text: NPS, SIRPA, CD47
